Reaction: tetradecanoyl-CoA + 1-tetradecanoyl-sn-glycerol 3-phosphate = CoA + 1,2-ditetradecanoyl-sn-glycerol 3-phosphate
Not balanced or not checked.

The same reaction in each source database:
- ModelSEED: H+ + Myristoyl-CoA + 1-tetradecanoyl-sn-glycerol 3-phosphate = CoA + 1,2-ditetradecanoyl-sn-glycerol 3-phosphate

Names: myristoyl-1-acylglycerol-3-phosphate O-acyltransferase; 1-acylglycerol-3-phosphate O-acyltransferase
EC numbers: 2.3.1.51 (1-acylglycerol-3-phosphate O-acyltransferase)
Source identifiers: ModelSEED rxn10212
MetaNetX MNXR151276
